Compound: [Enzyme]-S-sulfanylcysteine
KEGG compound C15812

## Properties
  Formula: C4H6N2O2S2R2

## Reactions
  [Enzyme]-cysteine + L-Cysteine <=> [Enzyme]-S-sulfanylcysteine + L-Alanine (R07460, EC 2.8.1.7)
  [Enzyme]-S-sulfanylcysteine + Adenylyl-[sulfur-carrier protein] + Reduced acceptor <=> AMP + Thiocarboxy-[sulfur-carrier protein] + [Enzyme]-cysteine + Acceptor (R07461, EC 2.8.1.11, 2.8.1.4)
  tRNA uridine + [Enzyme]-S-sulfanylcysteine + ATP <=> tRNA containing 2-thiouridine + [Enzyme]-cysteine + AMP + Diphosphate (R08700, EC 2.8.1.13)
  [Enzyme]-S-sulfanylcysteine + [Protein]-L-cysteine <=> [Enzyme]-cysteine + [Protein]-S-sulfanyl-L-cysteine (R11529, EC 2.8.1.7)

## Pathways
  Thiamine metabolism (map00730)
  Metabolic pathways (map01100)
  Biosynthesis of cofactors (map01240)

## Comment
  Generic compound in reaction hierarchy

## Cross-references
  PubChem: 47205137
